Organism: Bos taurus
Type: enzyme
EC: 2.6.1.7, 4.4.1.13, 2.6.1.63
General function: Amino acid transport and metabolism
Specific function: Catalyzes the irreversible transamination of the L-tryptophan metabolite L-kynurenine to form kynurenic acid (KA). May catalyze the beta-elimination of S-conjugates and Se-conjugates of L-(seleno)cysteine, resulting in the cleavage of the C-S or C-Se bond (By similarity). Has transaminase activity towards L-kynurenine, tryptophan, phenylalanine, serine, cysteine, methionine, histidine, glutamine and asparagine with glyoxylate as an amino group acceptor (in vitro). Has lower activity with 2-oxoglutarate as amino group acceptor (in vitro) (By similarity).

## Associated metabolites
L-Glutamic acid; Oxoglutaric acid; Pyruvic acid; L-Kynurenine; Pyridoxal 5'-phosphate

Protein: Kynurenine--oxoglutarate transaminase 3 (gene CCBL2, UniProt Q0P5G4, BMDBP00861)